Organism: Plasmodium falciparum 3D7
Source: Malaria Parasite Metabolic Pathways (MPMP)

Proteins in the map:
- ABCD5: PF3D7_1001100 (acyl-CoA binding protein, isoform 1, ACBP1)
- CERT: PF3D7_0104200 (StAR-related lipid transfer protein)
- Nir2: PF3D7_1351000 (phosphatidylinositol transfer protein, putative)
- ORP1L: PF3D7_1131800 (oxysterol-binding protein, putative)
- ORP5: PF3D7_1131800 (oxysterol-binding protein, putative)
- OSBP: PF3D7_1131800 (oxysterol-binding protein, putative)
- PiTP: PF3D7_0629900 (cral/trio domain-containing protein, putative)
- SAC1 (EC 3.1.3.56): PF3D7_1354200 (phosphoinositide phosphatase sac1)
- STARD3: PF3D7_0104200 (StAR-related lipid transfer protein)
- VAP: PF3D7_1439800 (vesicle-associated membrane protein, putative)

This is the pathway ER protein VAP establish membrane contact sites

Category: Biochemistry > Lipid metabolism
